EC 3.4.23.49: omptin (BRENDA) (part 1 of 4)
Reaction: Has a virtual requirement for Arg in the P1 position and a slightly less stringent preference for this residue in the P1' position, which can also contain Lys, Gly or Val.
Class: Hydrolases > Acting on peptide bonds (peptidases) > Aspartic endopeptidases
Synonyms: More, Protease A, Gene ompT proteins, OmpT protease, Proteins, specific or class, gene ompT, E. coli protease VII, Protein a, Pla, Protease VII, Omptin, Outer membrane protein 3B, endoprotease, plaA, ompT, OmpP, SopA, PgtE, outer-membrane protease T, OmpT protein, OmpP protease, omptin protease, CroP, Citrobacter rodentium outer-membrane protease, outer membrane protease, protease 7, outer-membrane protease, bacterial outer-membrane protease

Protein:
- Escherichia coli, Erwinia pyrifoliae, Salmonella enterica, Shigella flexneri, Vibrio cholerae serotype O1, Escherichia coli DH5-alpha, Escherichia coli DH5[alpha], Escherichia coli E44, Escherichia coli JCM 5491, Salmonella enterica 14028R, Phanerodontia chrysosporium, Citrobacter rodentium, Citrobacter rodentium ATCC 51459, Citrobacter rodentium DBS 100, Citrobacter rodentium DBS100, Escherichia coli BW25113 [Sugimura 1988, Hanke 1992, Grodberg 1988, Mangel 1994, White 1995, Zhao 1993, Dekker 2001, Goldberg 1997, Okuno 2002a, Okuno 2002b, Vandeputte-Rutten 2001, Kramer 2000, Kramer 2001, Okuno 2004, Baaden 2004, Brandenburg 2005, Kukkonen 2004, Varadarajan 2005, Duche 2009, Duret 2010, Yun 2009, Zanfardino 2010, Salunkhe 2010, Haiko 2011, Hui 2010]
- further papers [Tagai 2011, Jaervinen 2013, da Silva 2017, Brannon 2015a, Brannon 2015b, Cho 2023]
- M25; no activity in Escherichia coli, no activity in Escherichia coli W3110 / ATCC 27325 [Okuno 2002a, Okuno 2002b]
- enterohemorrhagic Escherichia coli, EHEC; Escherichia coli EHEC O157:H7 [Thomassin 2012]
- enterohemorrhagic Escherichia coli, EHEC; enteropathogenic Escherichia coli, EPEC; Escherichia coli [Thomassin 2012]
- enteropathogenic Escherichia coli, EPEC; Escherichia coli EPEC / E2348/69 [Thomassin 2012]
- gene ompT; Escherichia coli K-12 [McCarter 2004]
- human pathogen; Yersinia pestis [Kukkonen 2004]
- the rough variant 14028R is resistant to a smooth LPS-specific bacteriophage P22c2; Salmonella enterica subsp. enterica serovar Typhimurium, Salmonella enterica subsp. enterica serovar Typhimurium 14028R [Riva 2015]
- ompT (D2TNS3) (PhoPQ); Citrobacter rodentium ICC168 [Le Sage 2009]
- ompT (P09169); Escherichia coli [Neri 2008, Chaparro-Riggers 2006, Masi 2007, Wood 2017, Hui 2019, Brannon 2015a]
- ompT (P09169) (Escherichia coli K12); Escherichia coli [Ono 2007]
- ompT (P09169) (K12 BW25113 and DELTA-ompT); Escherichia coli [Li 2007]
- ompT (P09169), ompP (P34210); Escherichia coli [Hwang 2007, Feodorova 2019]
- ompT (P58603); Escherichia coli, Escherichia coli EDL933 [Brannon 2015b]
- pgtE (P06185); Salmonella enterica subsp. enterica serovar Typhimurium, Salmonella enterica subsp. enterica serovar Typhimurium ATCC 700720, Salmonella enterica subsp. enterica serovar Typhimurium SGSC1412 [Korhonen 2015, Feodorova 2019]
- pgtE (Q8Z4Y4); Salmonella enterica subsp. enterica serovar Typhi [Samykannu 2018]
- pla (P17811); Yersinia pestis [Jaervinen 2013]

Reaction and mechanism:
- Has a virtual requirement for Arg in the P1 position and a slightly less stringent preference for this residue in the P1' position, which can also contain Lys, Gly or Val. (active site structure, catalytic residues are Asp210 an His212, molecular dynamic simulations reveal substrate binding structure and structural requirements for the catalytic mechanism); Escherichia coli [Baaden 2004]
- Has a virtual requirement for Arg in the P1 position and a slightly less stringent preference for this residue in the P1' position, which can also contain Lys, Gly or Val. (the consensus sequence of OmpT is R/K-A, the enzyme is highly selective for a basic amino acid residue at position P1, but less exclusive at P1', where several non-basic amino acids are tolerated, enzyme residue Asp97 is responsible for interaction with P1' position substrate residue); Escherichia coli [Okuno 2004]
- Has a virtual requirement for Arg in the P1 position and a slightly less stringent preference for this residue in the P1' position, which can also contain Lys, Gly or Val. (the enzyme contains a Ser-Asp-His catalytic triad, active site, the consensus sequence of OmpT is R/K*-R/K, the enzyme is highly selective for a basic amino acid residue at position P1, but less exclusive at P1', where several amino acids are tolerated e,g, Lys, Val, and Gly, at P2' common residues are Ala or Val, at P3 and P4 the enzyme prefers Trp or Arg); Escherichia coli K-12 [McCarter 2004]
- Has a virtual requirement for Arg in the P1 position and a slightly less stringent preference for this residue in the P1' position, which can also contain Lys, Gly or Val. (the enzyme contains a Ser-Asp-His catalytic triad, active site, the consensus sequence of OmpT is R/K-R/K-A, the enzyme is highly selective for a basic amino acid residue at position P1, but less exclusive at P1', where several amino acids are tolerated, OmpP shows similar specificity, minor sequence variations in the surface loops near the catalytic residue have profound effects on the target specificity of the enzyme); Escherichia coli [Kukkonen 2004]
- Has a virtual requirement for Arg in the P1 position and a slightly less stringent preference for this residue in the P1' position, which can also contain Lys, Gly or Val. (the enzyme contains a Ser-Asp-His catalytic triad, active site, the enzyme prefers a basic amino acid residue at position P1, but is less exclusive at P1', where several amino acids are tolerated, minor sequence variations in the surface loops near the catalytic residue have profound effects on the target specificity of the enzyme); Yersinia pestis, Salmonella enterica, Shigella flexneri, Erwinia pyrifoliae [Kukkonen 2004]

Natural substrates and products:
- PgtE cleaves both B and H, whereas its close homologue Pla of Yersinia pestis (EC 3.4.23.48) cleaves only H; Salmonella enterica subsp. enterica serovar Typhimurium, Salmonella enterica subsp. enterica serovar Typhimurium 14028R [Riva 2015]
- activity under extreme denaturing condition; Escherichia coli [White 1995]
- cleaves peptides between two consecutive basic amino acids; Escherichia coli [Okuno 2002a, Okuno 2002b, Kramer 2000]
- enzyme is suggested to be involved in urinary tract disease, in DNA excision repair, and in the breakdown of antimicrobial peptides, but its actual biological function remains to be elucidated; Escherichia coli [Kramer 2001]
- substrate specificity, the multifunctional enzyme has virulence-associated functions for invasion of human epithelial cells, its binding to laminin localizes the uncontrolled plasmin activity onto basement membranes, the enzyme is involved in spread of the bacterium through tissue barriers due to its adhesive function; Yersinia pestis [Kukkonen 2004]
- the enzyme is important in the intracellular phases of salmonellosis, the multifunctional enzyme has virulence-associated functions; Salmonella enterica [Kukkonen 2004]
- the enzyme is important in the intracellular phases of shigellosis, the multifunctional enzyme has virulence-associated functions; Shigella flexneri [Kukkonen 2004]
- the enzyme is involved in cell defense and induced production of TNFalpha, especially in clinical isolates, the enzyme is not stimulated by toll-like receptors 2 and 4 signalling; Escherichia coli [Brandenburg 2005]
- the multifunctional enzyme has a virulence-associated function in protein degradation; Escherichia coli [Kukkonen 2004]
- the multifunctional enzyme has virulence-associated functions; Erwinia pyrifoliae [Kukkonen 2004]
- alpha2-antiplasmin + H2O -> ? (inactivation); Salmonella enterica subsp. enterica serovar Typhimurium [Korhonen 2015]
- cationic antimicrobial peptides from epithelial cells or macrophages + H2O -> ?; Salmonella enterica [Kukkonen 2004]
- cationic antimicrobial peptides from epithelial cells or macrophages + H2O -> ? (OmpT, proteolytic degradation); Escherichia coli [Kukkonen 2004]
- ColE2-Im2 protein complex + H2O -> ? (a small amount of the endonuclease colicin E2 associated with the cognate immunity protein Im2, is susceptible to proteolytic cleavage by omptin. The presence of outer membrane protein BtuB is required for ColE-Im2 cleavage by omptin. The amount of colicin cleaved is greatly enhanced when ColE2 is dissociated from Im2. Omptin cleaves the C-terminal DNase domain of the toxin. Strains that over-produce OmpT are less susceptible to infection by ColE2 than by ColE2-Im2); Escherichia coli [Duche 2009]
- colicin E1 + H2O -> ? (function in degradation of colicin at the cell surface to protect sensitive cells from infection by colicins suggested); Escherichia coli [Masi 2007]
- factor B + H2O -> ?; Salmonella enterica subsp. enterica serovar Typhimurium, Salmonella enterica subsp. enterica serovar Typhimurium 14028R [Riva 2015, Korhonen 2015]
- factor H + H2O -> ?; Salmonella enterica subsp. enterica serovar Typhimurium [Korhonen 2015]
- factor H + H2O -> ? (factor H is cleaved at both N- and C-termini, while the central region resists proteolysis); Salmonella enterica subsp. enterica serovar Typhimurium, Salmonella enterica subsp. enterica serovar Typhimurium 14028R [Riva 2015]
- gelatine + H2O -> ? (degradation); Salmonella enterica subsp. enterica serovar Typhimurium [Korhonen 2015]
- human antiprotease alpha2-antiplasmin + H2O -> ? (involved in infection and pathogenesis); Yersinia pestis [Kukkonen 2004]
- human circulating complement proteins + H2O -> ? (activation of the substrate); Yersinia pestis [Kukkonen 2004]
- human LL-37 + H2O -> ? (a cathelicidin); Escherichia coli, Citrobacter rodentium, Citrobacter rodentium ATCC 51459, Citrobacter rodentium DBS 100, Escherichia coli EDL933 [Brannon 2015b]
- human plasminogen + H2O -> ? (proteolytic cleavage site CPGR*VVGGC, activation); Escherichia coli K-12 [McCarter 2004]
- human proenzyme plasminogen + H2O -> ? (activation of the substrate by proteolytic cleavage); Salmonella enterica [Kukkonen 2004]
- human proenzyme plasminogen + H2O -> ? (involved in pathogenic tissue invasion or nutrition); Yersinia pestis [Kukkonen 2004]
- human proenzyme plasminogen + H2O -> ? (low activity of OmpT in activation of the substrate, proteolytic cleavage); Escherichia coli [Kukkonen 2004]
- LL37 + H2O -> ? (a human antimicrobial peptide of the cathelicidin family); Escherichia coli [Wood 2017]
- murine cathelicidin-related antimicrobial peptide + H2O -> ? (CRAMP); Escherichia coli, Citrobacter rodentium, Citrobacter rodentium ATCC 51459, Citrobacter rodentium DBS 100, Escherichia coli EDL933 [Brannon 2015b]
- plasminogen + H2O -> plasmin + ?; Escherichia coli, Escherichia coli EDL933 [Brannon 2015b]
- plasminogen + H2O -> plasmin + ? (activation, but PgtE does not catalyze formation of stable plasmin activity because it cleaves also the B chain of plasmin. PgtE addresses the control systems rather than direct plasminogen activation); Salmonella enterica subsp. enterica serovar Typhimurium, Salmonella enterica subsp. enterica serovar Typhimurium SGSC1412, Salmonella enterica subsp. enterica serovar Typhimurium ATCC 700720 [Korhonen 2015]
- plasminogen activator inhibitor-1 + H2O -> ? (inactivation); Salmonella enterica subsp. enterica serovar Typhimurium [Korhonen 2015]
- small-molecular-weight chromogenic peptides + H2O -> ? (OmpT, proteolytic cleavage); Escherichia coli [Kukkonen 2004]
- TAFI + H2O -> TAFIa + ? (TAFI is secreted into plasma as a procarboxypeptidase, it is a regulatory protein linking the coagulation and fibrinolytic systems, and TAFI is protective in septic yersionosis. PptE cleaves at the C-terminal region of TAFI and reduces its activation to TAFIa); Salmonella enterica subsp. enterica serovar Typhimurium [Korhonen 2015]
- tissue factor pathway inhibitor + H2O -> ? (TFPI is a major anticoagulant and forms stable TFPI-FXa complexes that block blood clotting. Enzyme PgtE cleaves the tissue factor pathway inhibitor, TFPI); Salmonella enterica subsp. enterica serovar Typhimurium, Salmonella enterica subsp. enterica serovar Typhimurium SGSC1412, Salmonella enterica subsp. enterica serovar Typhimurium ATCC 700720 [Korhonen 2015]

Substrates and products:
- Citrobacter rodentium CroP cleaves CRAMP more rapidly than LL-37. Comparison of the substrate specificity and substrate sequence specificity of the omptins OmpT from Escherichia coli and CroP from Citrobacter rodentium. The enzymes have the same preference for cleaving at dibasic sites, but show important difference in substrate recognition, overview. LL-37 is alpha-helical and CRAMP is unstructured under the experimental conditions. By altering the alpha-helicity of LL-37 and CRAMP, decreasing LL-37 alpha-helicity increases its rate of cleavage by CroP. Conversely, increasing CRAMP alpha-helicity decreased its cleavage rate. CroP preferentially cleaves unstructured antimicrobial peptides (AMPs); Citrobacter rodentium, Citrobacter rodentium ATCC 51459, Citrobacter rodentium DBS 100 [Brannon 2015b]
- EHEC OmpT degrades LL-37 and CRAMP at similar rates. Comparison of the substrate specificity and substrate sequence specificity of the omptins OmpT from Escherichia coli and CroP from Citrobacter rodentium. The enzymes have the same preference for cleaving at dibasic sites, but show important difference in substrate recognition, overview. LL-37 is alpha-helical and CRAMP is unstructured under the experimental conditions; Escherichia coli, Escherichia coli EDL933 [Brannon 2015b]
- OmpT shown to be one of the critical outer membrane protein responsible for chloramphenicol resistance, analysis by comparative proteomics and mutant investigation; Escherichia coli [Li 2007]
- able to process recombinant fusion proteins such as cholesterol esterase/lipase, cholera toxin B subunit, and recombinant Staphylococcus aureus V8 protease derivative, peptides containing an acidic residue at P2 or P2' are not substrates, RD-ELRLYRDHHG is no substrate; Escherichia coli [Okuno 2002a]
- analysis of protease activity for the preferred residues at the cleavage site (P1, P1') and nearest-neighbor positions (P2, P2') and their positional interdependence revealed FRRV as the optimal peptide with the highest OmpT activity. Substituting FRRV into a fragment of LL37, a natural substrate of OmpT, leads to a greater than 400fold improvement in OmpT catalytic efficiency. Wild-type and mutant OmpT display significant differences in their substrate specificities. Substrate consensus sequence screening, substrate specificity, overview. Twelve tetrapeptides display higher activity for wild-type OmpT than does the ARRA peptide, which has an activity of 91.0%, kinetic comparison of peptide substrates that are inserted into the LL37 fragment; Escherichia coli [Wood 2017]
- endopeptidase specifically recognizing and cleaving consecutive basic residues; Escherichia coli [Sugimura 1988]
- enzyme displays restriction of catalysis at the S1 subsite, with a preference for lysine, arginine, leucine, tyrosine, and phenylalanine residues. No hydrolysis of the substrate peptide is observed with amino acids A, D, E, H, I, M, N, P, Q, S, T, V, or W in the S1 position. At S2 and S1' subsites, the enzyme exhibits a good acceptance of amino acids L, M, E, D, R and S, Y, Q, respectively; Phanerodontia chrysosporium [da Silva 2017]
- little or no reaction with aminobenzoylfluorophore-ARIA-(dinitrophenyl)diaminopropionic acid quencher-G and aminobenzoylfluorophore-ARRIA-3-(dinitrophenyl)diaminopropionic acid quencher-G, acetyl-3-(dinitrophenyl)diaminopropionic acid-Ala-Arg-Arg-Ala-Lys(aminobenzoyl)-Gly is no substrate, no hydrolytic activity toward aminobenzoylfluorophore-A-(D)R-(L)R-A-3-(dinitrophenyl)diaminopropionic acid quencher-G, aminobenzoylfluorophore-A-(L)R-(D)R-A-3-(dinitrophenyl)diaminopropionic acid quencher-G and aminobenzoylfluorophore-A-(D)R-(D)R-A-3-(dinitrophenyl)diaminopropionic acid quencher-G; Escherichia coli [Dekker 2001]
- minor sequence variations in the surface loops near the catalytic residue have profound effects on the target specificity of the enzyme; Salmonella enterica, Shigella flexneri, Erwinia pyrifoliae [Kukkonen 2004]
- no proteolytic cleavage of laminin or of small-molecular-weight chromogenic peptides, minor sequence variations in the surface loops near the catalytic residue have profound effects on the target specificity of the enzyme; Yersinia pestis [Kukkonen 2004]
- not cleaved: insulin B-chain, parathyroid hormone 13-26 and 26-34, small synthetic substrates e.g. Lys-Lys-Leu-Gln-Asp-Val-His-Asn-Phe; Escherichia coli [Sugimura 1988]
- preference for denatured substrates; Escherichia coli [White 1995]
- protein-lipid interactions on model membranes and human mononuclear cells, overview; Escherichia coli [Brandenburg 2005]
- purified enzyme CroP readily cleaves both a synthetic fluorescence resonance energy transfer substrate and the murine cathelicidin-related antimicrobial peptide, while it poorly activates plasminogen into active plasmin; Citrobacter rodentium [Brannon 2015a]
- studies on application of the infectivity-modulated phage display IMOP, applied to determine substrate specificity, protease ompT exemplary tested indicating enrichment of double-arginine motifs, IMOP system shown to improve previous techniques basing on phage display; Escherichia coli [Chaparro-Riggers 2006]
- substrate specificity analysis; Escherichia coli K-12 [McCarter 2004]
- substrate specificity of PgtE, determination of cleavage sites and sequences, overview; Salmonella enterica subsp. enterica serovar Typhi [Samykannu 2018]
- substrate specificity, OmpT shows no activity with antiprotease alpha2-antiplasmin, minor sequence variations in the surface loops near the catalytic residue have profound effects on the target specificity of the enzyme; Escherichia coli [Kukkonen 2004]
- t-butyloxycarbonyl-Leu-Gly-Arg 4-methylcoumarin 7-amide; Escherichia coli [Sugimura 1988]
- 2-aminobenzoyl-AKKA-3-[(2,4-dinitrophenyl)amino]-L-alanyl-Gly + H2O -> ?; Escherichia coli [Dekker 2001, Kramer 2000]
- 2-aminobenzoyl-AKRA-3-[(2,4-dinitrophenyl)amino]-L-alanyl-Gly + H2O -> ?; Escherichia coli [Dekker 2001]
- 2-aminobenzoyl-ARKA-3-[(2,4-dinitrophenyl)amino]-L-alanyl-Gly + H2O -> ?; Escherichia coli [Dekker 2001, Kramer 2000]
- 2-aminobenzoyl-ARRA-3-[(2,4-dinitrophenyl)amino]-L-alanyl-Gly + H2O -> 2-aminobenzoyl-Ala-Arg + Arg-Ala-3-[(2,4-dinitrophenyl)amino]-L-alanyl-Gly; Escherichia coli [Dekker 2001]
- 2-aminobenzoyl-IRRA-3-[(2,4-dinitrophenyl)amino]-L-alanyl-Gly + H2O -> 2-aminobenzoyl-Ile-Arg + Arg-Ala-3-[(2,4-dinitrophenyl)amino]-L-alanyl-Gly; Escherichia coli [Dekker 2001, Kramer 2000]
- 2-aminobenzoyl-KLKSSKQ-N1-(2,4-dinitrophenyl)ethane-1,2-diamine + H2O -> 2-aminobenzoyl-KLK + SSKQ-N1-(2,4-dinitrophenyl)ethane-1,2-diamine; Phanerodontia chrysosporium [da Silva 2017]
- 2-aminobenzoyl-KLRSSKQ-N1-(2,4-dinitrophenyl)ethane-1,2-diamine + H2O -> 2-aminobenzoyl-KLR + SSKQ-N1-(2,4-dinitrophenyl)ethane-1,2-diamine; Phanerodontia chrysosporium [da Silva 2017]
- 2-aminobenzoyl-KLRSSVQ-N1-(2,4-dinitrophenyl)ethane-1,2-diamine + H2O -> 2-aminobenzoyl-KLR + SSVQ-N1-(2,4-dinitrophenyl)ethane-1,2-diamine; Phanerodontia chrysosporium [da Silva 2017]
- 2-aminobenzoyl-KMRSSKQ-N1-(2,4-dinitrophenyl)ethane-1,2-diamine + H2O -> 2-aminobenzoyl-KMR + SSKQ-N1-(2,4-dinitrophenyl)ethane-1,2-diamine; Phanerodontia chrysosporium [da Silva 2017]
- 2-aminobenzoyl-KNRSSKQ-N1-(2,4-dinitrophenyl)ethane-1,2-diamine + H2O -> 2-aminobenzoyl-KNR + SSKQ-N1-(2,4-dinitrophenyl)ethane-1,2-diamine; Phanerodontia chrysosporium [da Silva 2017]
- 2-aminobenzoyl-KQRSSKQ-N1-(2,4-dinitrophenyl)ethane-1,2-diamine + H2O -> 2-aminobenzoyl-KQR + SSKQ-N1-(2,4-dinitrophenyl)ethane-1,2-diamine; Phanerodontia chrysosporium [da Silva 2017]
- 2-aminobenzoyl-RRA-3-[(2,4-dinitrophenyl)amino]-L-alanyl-Gly + H2O -> 2-aminobenzoyl-L-Arg + Arg-Ala-3-[(2,4-dinitrophenyl)amino]-L-alanyl-Gly; Escherichia coli [Dekker 2001]
- 2-aminobenzoyl-SLGRKIQI-K(N6-2,4-dinitrophenyl)-NH2 + H2O -> 2-aminobenzoyl-SLGR + KIQI-K(N6-2,4-dinitrophenyl)-NH2 (FRET-substrate, derived from the protein C2 of the classical complement pathway); Escherichia coli, Escherichia coli EHEC O157:H7, Escherichia coli EPEC / E2348/69 [Thomassin 2012]
- 2-aminobenzoyl-SLGRKIQI-K(N6-2,4-dinitrophenyl)-NH2 + H2O -> 2-aminobenzoyl-SLGR + KIQI-K(N6-2,4-dinitrophenyl)-NH2 (FRET-substrate, derived from the protein C2 of the classical complement pathway. Poor substrate); Escherichia coli, Escherichia coli EHEC O157:H7, Escherichia coli EPEC / E2348/69 [Thomassin 2012]
- a fusion-motilin peptide + H2O -> ? (proteolytic cleavage by mutant D97M at R-R-R-A-R*-motilin); Escherichia coli [Okuno 2004]
- Abz-SLGRKIQIK(Dnp)-NH2 + H2O -> Abz-SLGR + KIQIK(Dnp)-NH2; Citrobacter rodentium, Escherichia coli, Citrobacter rodentium ATCC 51459, Citrobacter rodentium DBS 100, Escherichia coli EDL933 [Brannon 2015a, Brannon 2015b]
- Ac-GLLGDFARRAKEKIGC + H2O -> Ac-GLLGDFAR + RAKEKIGC (LL37 substrate mutant); Escherichia coli [Wood 2017]
- Ac-GLLGDFFRKSKEKIGC + H2O -> Ac-GLLGDFF + RKSKEKIGC (LL37 substrate mutant, enzyme mutant G216K/K217G shows negligible activity); Escherichia coli [Wood 2017]
- Ac-GLLGDFFRRVKEKIGC + H2O -> Ac-GLLGDFFR + RVKEKIGC (LL37 substrate mutant); Escherichia coli [Wood 2017]
- acetyl-Ala-Lys-(D)Arg-Val-Gly-(beta)-Ala + H2O -> ?; Escherichia coli [Dekker 2001]
- alpha-Neo-endorphin + H2O -> ? (cleaved at Arg6-Lys7); Escherichia coli [Sugimura 1988]
- alpha-neoendorphin + H2O -> ? (proteolytic cleavage site GFLR*KYPK); Escherichia coli K-12 [McCarter 2004]
- alpha2-antiplasmin + H2O -> ? (a serpin); Erwinia pyrifoliae [Haiko 2011]
- ALYKKLLKKLLKSAKKLG + H2O -> ? (synthetic alpha-antimicrobial peptide L-C18G, D-amino acids are not degraded by CroP); Citrobacter rodentium ICC168 [Le Sage 2009]
- aminobenzoyl-Ala-Arg-Arg-Ala-3-(dinitrophenyl)diaminopropionic acid-Gly + H2O -> ?; Escherichia coli [Kramer 2001]
- aminobenzoyl-Ala-Lys-Lys-Ala-3-(dinitrophenyl)diaminopropionic acid-Gly + H2O -> ?; Escherichia coli [Dekker 2001, Kramer 2000]
- aminobenzoyl-ARRA-Tyr(NO2)-G + H2O -> ?; Escherichia coli [Dekker 2001]
- C18G + H2O -> ? (synthetic alpha-helical peptide, whose sequence has been optimized for maximal antibacterial activity); Escherichia coli, Escherichia coli EHEC O157:H7, Escherichia coli EPEC / E2348/69 [Thomassin 2012]
- calf thymus histone H2B + H2o -> ? (product: strong fragmentation of histone H2B); Escherichia coli, Escherichia coli JCM 5491 [Tagai 2011]
- calf thymus histone H3 + H2o -> ? (product: moderate fragmentation of histone H3); Escherichia coli, Escherichia coli JCM 5491 [Tagai 2011]
- calf thymus histone H4 + H2o -> ? (product: slight fragmentation of histone H4); Escherichia coli, Escherichia coli JCM 5491 [Tagai 2011]
- cathelicidin-related antimicrobial peptide + H2O -> ? (CRAMP, a murine cathelicidin-related antimicrobial peptide); Citrobacter rodentium [Brannon 2015a]
- cationic antimicrobial peptides from epithelial cells or macrophages + H2O -> ? (proteolytic degradation); Salmonella enterica [Kukkonen 2004]
- colicin E1 + H2O -> ? (cleavage by involvement of OmpT proteases determined by SDS-PAGE, processing site determined); Escherichia coli [Masi 2007]
- dynorphin A + H2O -> ?; Escherichia coli [Okuno 2002a, Okuno 2002b]
- dynorphin A + H2O -> ? (cleavage assay of OmpT protease performed with); Escherichia coli [Ono 2007]
- dynorphin A + H2O -> ? (cleavage at Arg6-Arg7); Escherichia coli [Sugimura 1988]
- dynorphin A + H2O -> ? (proteolytic cleavage, commercial peptide substrate); Escherichia coli [Okuno 2004]
- dynorphin A(1-13) + H2O -> Tyr-Gly-Gly-Phe-Leu-Arg + Arg-Ile-Arg-Pro-Lys-Leu-Lys (proteolytic cleavage site GFLR*RIRPK); Escherichia coli K-12 [McCarter 2004]
- ELELYKRHHG + H2O -> ELELYK + RHHG; Escherichia coli [Okuno 2002b]
- ELRLYKAHHGSG + H2O -> ELRLYK + AHHGSG; Escherichia coli [Okuno 2002a]
- ELRLYKKHHGSG + H2O -> ELRLYK + KHHGSG; Escherichia coli [Okuno 2002a]
- ELRLYKRHHG + H2O -> ELRLYK + RHHG; Escherichia coli [Okuno 2002a, Okuno 2002b]
- ELRLYKRHHGSG + H2O -> ELRLYK + RHHGSG; Escherichia coli [Okuno 2002a]
- ELRLYKSHHGSG + H2O -> ELRLYK + SHHGSG; Escherichia coli [Okuno 2002a]
- ELRLYRAHHGSG + H2O -> ELRLYR + AHHGSG; Escherichia coli [Okuno 2002a]
- ELRLYRCHHGSG + H2O -> ELRLYR + CHHGSG; Escherichia coli [Okuno 2002a]
- ELRLYRFHHGSG + H2O -> ELRLYR + FHHGSG; Escherichia coli [Okuno 2002a]
- ELRLYRIHHGSG + H2O -> ELRLYR + IHHGSG; Escherichia coli [Okuno 2002a]
- ELRLYRKHHGSG + H2O -> ELRLYR + KHHGSG; Escherichia coli [Okuno 2002a]
- ELRLYRLHHGSG + H2O -> ELRLYR + LHHGSG; Escherichia coli [Okuno 2002a]
- ELRLYRMHHGSG + H2O -> ELRLYR + MHHGSG; Escherichia coli [Okuno 2002a]
- ELRLYRNHHG + H2O -> ELRLYR + NHHG; Escherichia coli [Okuno 2002a]
- ELRLYRNHHGSG + H2O -> ELR + LYR + NHHGSG; Escherichia coli [Okuno 2002a]
- ELRLYRPHHGSG + H2O -> ELR + LYRPHHGSG; Escherichia coli [Okuno 2002a]
- ELRLYRQHHGSG + H2O -> ELRLYR + QHHGSG; Escherichia coli [Okuno 2002a]
- ELRLYRRHHG + H2O -> ELRLYR + RHHG; Escherichia coli [Okuno 2002a]
- ELRLYRRHHGSG + H2O -> ELRLYR + RHHGSG; Escherichia coli [Okuno 2002a]
- ELRLYRSHHGSG + H2O -> ELRLYR + SHHGSG; Escherichia coli [Okuno 2002a]
- ELRLYRTHHGSG + H2O -> ELRLYR + THHGSG; Escherichia coli [Okuno 2002a]
- ELRLYRVHHGSG + H2O -> ELRLYR + VHHGSG; Escherichia coli [Okuno 2002a]
- ELRLYRWHHGSG + H2O -> ELR + LYR + WHHGSG; Escherichia coli [Okuno 2002a]
- ELRLYRYHHGSG + H2O -> ELR + LYR + YHHGSG; Escherichia coli [Okuno 2002a]
- factor B + H2O -> ? (PgtE generates B fragments of approximately 57 kDa and 28 kDa under non-reducing conditions, while under reducing conditions, the cleavage pattern is different lacking the 28 kDa fragment. PgtE cleaves H near both termini. Mapping of cleavage sites in factor H, overview); Salmonella enterica subsp. enterica serovar Typhimurium, Salmonella enterica subsp. enterica serovar Typhimurium 14028R [Riva 2015]
- factor H + H2O -> ?; Salmonella enterica subsp. enterica serovar Typhimurium, Salmonella enterica subsp. enterica serovar Typhimurium 14028R [Riva 2015]
- gamma-interferon + H2O -> ? (proteolytic cleavage sites KTGK*RKRSQ and FRGR*RASQ); Escherichia coli K-12 [McCarter 2004]

References:
[Sugimura 1988] Sugimura, K.; Nishihara, T. Purification, characterization, and primary structure of Escherichia coli protease VII with specificity for paired basic residues: identity of protease VII and OmpT (1988), J. Bacteriol., 170, 5625-5632.
[Hanke 1992] Hanke, C.; Hess, J.; Schumacher, G.; Goebel, W. Processing by OmpT of fusion proteins carrying the HlyA transport signal during secretion by the Escherichia coli hemolysin transport system (1992), Mol. Gen. Genet., 233, 42-48.
[Grodberg 1988] Grodberg, J.; Lundrigan, M.D.; Toledo, D.L.; Mangel, W.F.; Dunn, J.J. Complete nucleotide sequence and deduced amino acid sequence of the ompT gene of Escherichia coli K-12 (1988), Nucleic Acids Res., 16, 1209.
[Mangel 1994] Mangel, W.F.; Toledo, D.L.; Brown, M.T.; Worzalla, K.; Lee, M.; Dunn, J.J. Omptin: an Escherichia coli outer membrane proteinase that activates plasminogen (1994), Methods Enzymol., 244, 384-399.
[White 1995] White, C.B.; Chen, Q.; Kenyon, G.L.; Babbitt, P.C. A novel activity of OmpT. Proteolysis under extreme denaturing conditions (1995), J. Biol. Chem., 270, 12990-12994.
[Zhao 1993] Zhao, G.P.; Somerville, R.L. An amino acid switch (Gly281-->Arg) within the hinge region of the tryptophan synthase beta subunit creates a novel cleavage site for the OmpT protease and selectively diminishes affinity toward a specific monoclonal antibody (1993), J. Biol. Chem., 268, 14912-14920.
[Dekker 2001] Dekker, N.; Cox, R.C.; Kramer, R.A.; Egmond, M.R. Substrate specificity of the integral membrane protease ompT determined by spatially addressed peptide libraries (2001), Biochemistry, 40, 1694-1701.
[Goldberg 1997] Goldberg, M.D.; Canvin, J.R.; Freestone, P.; Andersen, C.; Laoudj, D.; Williams, P.H.; Holland, I.B.; Norris, V. Artifactual cleavage of E. coli H-NS by OmpT (1997), Biochimie, 79, 315-322.
[Okuno 2002a] Okuno, K.; Yabuta, M.; Kawanishi, K.; Ohsuye, K.; Ooi, T.; Kinoshita, S. Substrate specificity at the P1' site of Escherichia coli OmpT under denaturing conditions (2002), Biosci. Biotechnol. Biochem., 66, 127-134.
[Okuno 2002b] Okuno, K.; Yabuta, M.; Ohsuye, K.; Ooi, T.; Kinoshita, S. An analysis of target preferences of Escherichia coli outer-membrane endoprotease OmpT for use in therapeutic peptide production: efficient cleavage of substrates with basic amino acids at the P4 and P6 positions (2002), Biotechnol. Appl. Biochem., 36, 77-84.
[Vandeputte-Rutten 2001] Vandeputte-Rutten, L.; Kramer, R.A.; Kroon, J.; Dekker, N.; Egmond, M.R.; Gros, P. Crystal structure of the outer membrane protease OmpT from Escherichia coli suggests a novel catalytic site (2001), EMBO J., 20, 5033-5039.
[Kramer 2000] Kramer, R.A.; Zandwijken, D.; Egmond, M.R.; Dekker, N. In vitro folding, purification and characterization of Escherichia coli outer membrane protease OmpT (2000), Eur. J. Biochem., 267, 885-893.
[Kramer 2001] Kramer, R.A.; Vandeputte-Rutten, L.; de Roon, G.J.; Gros, P.; Dekker, N.; Egmond, M.R. Identification of essential acidic residues of outer membrane protease OmpT supports a novel active site (2001), FEBS Lett., 505, 426-430.
[Okuno 2004] Okuno, K.; Yabuta, M.; Ooi, T.; Kinoshita, S. Utilization of Escherichia coli outer-membrane endoprotease OmpT variants as processing enzymes for production of peptides from designer fusion proteins (2004), Appl. Environ. Microbiol., 70, 76-86.
[Baaden 2004] Baaden, M.; Sansom, M.S. OmpT: molecular dynamics simulations of an outer membrane enzyme (2004), Biophys. J., 87, 2942-2953.
[Brandenburg 2005] Brandenburg, K.; Garidel, P.; Schromm, A.B.; Andra, J.; Kramer, A.; Egmond, M.; Wiese, A. Investigation into the interaction of the bacterial protease OmpT with outer membrane lipids and biological activity of OmpT:lipopolysaccharide complexes (2005), Eur. Biophys. J., 34, 28-41.
[Kukkonen 2004] Kukkonen, M.; Korhonen, T.K. The omptin family of enterobacterial surface proteases/adhesins: from housekeeping in Escherichia coli to systemic spread of Yersinia pestis (2004), Int. J. Med. Microbiol., 294, 7-14.
[McCarter 2004] McCarter, J.D.; Stephens, D.; Shoemaker, K.; Rosenberg, S.; Kirsch, J.F.; Georgiou, G. Substrate specificity of the Escherichia coli outer membrane protease OmpT (2004), J. Bacteriol., 186, 5919-5925.
[Varadarajan 2005] Varadarajan, N.; Gam, J.; Olsen, M.J.; Georgiou, G.; Iverson, B.L. Engineering of protease variants exhibiting high catalytic activity and exquisite substrate selectivity (2005), Proc. Natl. Acad. Sci. USA, 102, 6855-6860.
[Neri 2008] Neri, M.; Baaden, M.; Carnevale, V.; Anselmi, C.; Maritan, A.; Carloni, P. Microseconds dynamics simulations of the outer-membrane protease T (2008), Biophys. J., 94, 71-78.
[Ono 2007] Ono, B.; Kimiduka, H.; Kubota, M.; Okuno, K.; Yabuta, M. Role of the ompT mutation in stimulated decrease in colony-forming ability due to intracellular protein aggregate formation in Escherichia coli strain BL21 (2007), Biosci. Biotechnol. Biochem., 71, 504-512.
[Chaparro-Riggers 2006] Chaparro-Riggers, J.F.; Breves, R.; Maurer, K.H.; Bornscheuer, U. Modulation of infectivity in phage display as a tool to determine the substrate specificity of proteases (2006), Chembiochem, 7, 965-970.
[Masi 2007] Masi, M.; Vuong, P.; Humbard, M.; Malone, K.; Misra, R. Initial steps of colicin E1 import across the outer membrane of Escherichia coli (2007), J. Bacteriol., 189, 2667-2676.
[Hwang 2007] Hwang, B.Y.; Varadarajan, N.; Li, H.; Rodriguez, S.; Iverson, B.L.; Georgiou, G. Substrate specificity of the Escherichia coli outer membrane protease OmpP (2007), J. Bacteriol., 189, 522-530.
[Li 2007] Li, H.; Lin, X.M.; Wang, S.Y.; Peng, X.X. Identification and antibody-therapeutic targeting of chloramphenicol-resistant outer membrane proteins in Escherichia coli (2007), J. Proteome Res., 6, 3628-3636.
[Duche 2009] Duche, D.; Issouf, M.; Lloubes, R. Immunity protein protects colicin E2 from OmpT protease (2009), J. Biochem., 145, 95-101.
[Duret 2010] Duret, G.; Delcour, A.H. Size and dynamics of the Vibrio cholerae porins OmpU and OmpT probed by polymer exclusion (2010), Biophys. J., 98, 1820-1829.
[Yun 2009] Yun, T.; Cott, J.; Tapping, R.; Slauch, J.; Morrissey, J. Proteolytic inactivation of tissue factor pathway inhibitor by bacterial omptins (2009), Blood, 113, 1139-1148.
[Zanfardino 2010] Zanfardino, A.; Pizzo, E.; Di Maro, A.; Varcamonti, M.; DAlessio, G. The bactericidal action on Escherichia coli of ZF-RNase-3 is triggered by the suicidal action of the bacterium OmpT protease (2010), FEBS J., 277, 1921-1928.
[Salunkhe 2010] Salunkhe, S.S.; Raiker, V.A.; Rewanwar, S.; Kotwal, P.; Kumar, A.; Padmanabhan, S. Enhanced fluorescent properties of an OmpT site deleted mutant of green fluorescent protein (2010), Microb. Cell Fact., 9, 26.
[Le Sage 2009] Le Sage, V.; Zhu, L.; Lepage, C.; Portt, A.; Viau, C.; Daigle, F.; Gruenheid, S.; Le Moual, H. An outer membrane protease of the omptin family prevents activation of the Citrobacter rodentium PhoPQ two-component system by antimicrobial peptides (2009), Mol. Microbiol., 74, 98-111.
[Haiko 2011] Haiko, J.; Laakkonen, L.; Westerlund-Wikstroem, B.; Korhonen, T.K. Molecular adaptation of a plant-bacterium outer membrane protease towards plague virulence factor Pla (2011), BMC Evol. Biol., 11, 43.
[Thomassin 2012] Thomassin, J.L.; Brannon, J.R.; Gibbs, B.F.; Gruenheid, S.; Le Moual, H. OmpT outer membrane proteases of enterohemorrhagic and enteropathogenic Escherichia coli contribute differently to the degradation of Human LL-37 (2012), Infect. Immun., 80, 483-492.
[Hui 2010] Hui, C.Y.; Guo, Y.; He, Q.S.; Peng, L.; Wu, S.C.; Cao, H.; Huang, S.H. Escherichia coli outer membrane protease OmpT confers resistance to urinary cationic peptides (2010), Microbiol. Immunol., 54, 452-459.
[Tagai 2011] Tagai, C.; Morita, S.; Shiraishi, T.; Miyaji, K.; Iwamuro, S. Antimicrobial properties of arginine- and lysine-rich histones and involvement of bacterial outer membrane protease T in their differential mode of actions (2011), Peptides, 32, 2003-2009.
[Jaervinen 2013] Jaervinen, H.M.; Laakkonen, L.; Haiko, J.; Johansson, T.; Juuti, K.; Suomalainen, M.; Buchrieser, C.; Kalkkinen, N.; Korhonen, T.K. Human single-chain urokinase is activated by the omptins PgtE of Salmonella enterica and Pla of Yersinia pestis despite mutations of active site residues (2013), Mol. Microbiol., 89, 507-517.
[da Silva 2017] da Silva, R.R.; de Oliveira, L.C.; Juliano, M.A.; Juliano, L.; de Oliveira, A.H.; Rosa, J.C.; Cabral, H. Biochemical and milk-clotting properties and mapping of catalytic subsites of an extracellular aspartic peptidase from basidiomycete fungus Phanerochaete chrysosporium (2017), Food Chem., 225, 45-54 .
[Wood 2017] Wood, S.E.; Sinsinbar, G.; Gudlur, S.; Nallani, M.; Huang, C.F.; Liedberg, B.; Mrksich, M. A bottom-up proteomic approach to identify substrate specificity of outer-membrane protease OmpT (2017), Angew. Chem. Int. Ed. Engl., 56, 16531-16535 .
[Hui 2019] Hui, C.Y.; Guo, Y.; Liu, L.; Zheng, H.Q.; Wu, H.M.; Zhang, L.Z.; Zhang, W. Development of a novel bacterial surface display system using truncated OmpT as an anchoring motif (2019), Biotechnol. Lett., 41, 763-777 .
[Riva 2015] Riva, R.; Korhonen, T.K.; Meri, S. The outer membrane protease PgtE of Salmonella enterica interferes with the alternative complement pathway by cleaving factors B and H (2015), Front. Microbiol., 6, 63 .
[Brannon 2015a] Brannon, J.R.; Burk, D.L.; Leclerc, J.M.; Thomassin, J.L.; Portt, A.; Berghuis, A.M.; Gruenheid, S.; Le Moual, H. Inhibition of outer membrane proteases of the omptin family by aprotinin (2015), Infect. Immun., 83, 2300-2311 .
[Samykannu 2018] Samykannu, G.; Vijayababu, P.; Natarajan, J. Substrate specificities in Salmonella typhi outer membrane protease (PgtE) from omptin family - an in silico proteomic approach (2018), Inform. Med. Unlocked, 12, 6-13 .
[Brannon 2015b] Brannon, J.R.; Thomassin, J.L.; Gruenheid, S.; Le Moual, H. Antimicrobial peptide conformation as a structural determinant of omptin protease specificity (2015), J. Bacteriol., 197, 3583-3591 .
[Korhonen 2015] Korhonen, T.K. Fibrinolytic and procoagulant activities of Yersinia pestis and Salmonella enterica (2015), J. Thromb. Haemost., 13 Suppl 1, S115-S120 .
[Feodorova 2019] Feodorova, V.A.; Lyapina, A.M.; Zaitsev, S.S.; Khizhnyakova, M.A.; Sayapina, L.V.; Ulianova, O.V.; Ulyanov, S.S.; Motin, V.L. New promising targets for synthetic omptin-based peptide vaccine against Gram-negative pathogens (2019), Vaccines (Basel), 7, 36 .
[Cho 2023] Cho, Y.H.; Fadle Aziz, M.R.; Malpass, A.; Sutradhar, T.; Bashal, J.; Cojocari, V.; McPhee, J.B. Omptin proteases of enterobacterales show conserved regulation by the PhoPQ two-component system but exhibit divergent protection from antimicrobial host peptides and complement (2023), Infect. Immun., 91, e0051822.